Hedgehog (Hh) signaling pathway-mediated therapy resistance in CSCs
Targeting cancer stem cells for reversing therapy resistance: mechanism, signaling, and prospective agents. He-Ming Zhou, et al. Signal Transduct Target Ther. 2021;6:62. PMC7884707, F3

Hedgehog (Hh) signaling pathway-mediated therapy resistance in CSCs. Binding of the Hh ligand to its receptor Patched (PTCH) enables Smoothened (SMO)-mediated translocation of glioma-associated protein 1/2(Gli1/2) to the cell nucleus to drive the transcription of Shh target genes. During activation of the Hh pathway, some proteins (IL-6, MFG-E8), microRNA (miR-200b, let-7c) and the long noncoding RNA LncRNA-CSC1 are involved in the Hedgehog pathway to regulate EGFR-TKI resistance, Imatinib resistance, Cisplatin resistance, and Erlotinib resistance

Possible Homo sapiens genes, matched automatically to the figure's text: TAM, IGF1, SHH, IL6, SUFU, GLI1, GLI3, GLI2, KIF3A
Possible Mus musculus genes, matched automatically to the figure's text: Caf, Igf1, Shh, Il6, Sufu, Gli1, Gli3, Gli2, Kif3a
